MNXR184015: reaction in the MetaNetX namespace

Reaction: diphosphate (MNXM11) + AMP (MNXM728294) = a [PchE non-ribosomal peptide synthase] (MNXM12589) + ATP (MNXM3) + L-cysteine (MNXM738068)
Not balanced or not checked.

The same reaction in each source database:
- ModelSEED rxn41374: ATP + L-Cysteine + PchE = PPi + AMP
